a 7-hydroxyisoflavone (cpd39939) in ModelSEED biochemistry

formula C15O3R9, charge -1; SMILES *c1oc2c(*)c([O-])c(*)c(*)c2c(=O)c1-c1c(*)c(*)c(*)c(*)c1*

ChEBI 55465

Consumed in:
- S-Adenosyl-L-methionine + a 7-hydroxyisoflavone <=> S-Adenosyl-homocysteine + a 7-methoxyisoflavone (rxn49173)
- UDP-glucose + a 7-hydroxyisoflavone <=> UDP + Isoflavone-7-O-B-D-glucosides (rxn54080)